Reaction catalysed:
- an aryl sulfate + H2O = a phenol + sulfate + H(+)
Rhea reactions: an aryl sulfate + H2O = a phenol + sulfate + H(+) (RHEA:17261)
Cofactors recorded on its proteins: Ca(2+) (29)

Swiss-Prot proteins (30 in 19 organisms):
- Bos taurus (Bovine): ARSK (Q148F3)
- Canis lupus familiaris (Dog) (Canis familiaris): ARSG (Q32KH9), ARSK (Q32KH0)
- Chlamydomonas reinhardtii (Chlamydomonas smithii): AS (P14217)
- Clostridium perfringens (strain 13 / Type A): CPE0231 (Q8XNV1)
- Clostridium perfringens (strain ATCC 13124 / DSM 756 / JCM 1290 / NCIMB 6125 / NCTC 8237 / Type A): CPF_0221 (Q0TUK6)
- Danio rerio (Zebrafish) (Brachydanio rerio): arsk (Q08CJ7)
- Gallus gallus (Chicken): ARSK (Q5ZK90)
- Hemicentrotus pulcherrimus (Sea urchin) (Strongylocentrotus pulcherrimus): P14000
- Homo sapiens (Human): ARSF (P54793), ARSG (Q96EG1), ARSK (Q6UWY0), ARSL (P51690), SULF1 (Q8IWU6), SULF2 (Q8IWU5)
- Klebsiella aerogenes (Enterobacter aerogenes): atsA (P20713)
- Klebsiella pneumoniae: atsA (Q9X759)
- Macaca fascicularis (Crab-eating macaque) (Cynomolgus monkey): ARSL (Q60HH5)
- Mus musculus (Mouse): Arsg (Q3TYD4), Arsk (Q9D2L1), Sulf1 (Q8K007), Sulf2 (Q8CFG0)
- Pseudoalteromonas carrageenovora (Alteromonas carrageenovora): atsA (P28607)
- Pseudomonas aeruginosa (strain ATCC 15692 / DSM 22644 / CIP 104116 / JCM 14847 / LMG 12228 / 1C / PRS 101 / PAO1): atsA (P51691)
- Rattus norvegicus (Rat): Arsg (Q32KJ9), Arsk (Q32KJ2), Sulf1 (Q8VI60)
- Strongylocentrotus purpuratus (Purple sea urchin): P50473
- Volvox carteri (Green alga): Q10723
- Xenopus laevis (African clawed frog): arsk (Q0IHJ2)

This is EC 3.1.6.1, arylsulfatase (type I).
Other names: aryl-sulfate sulphohydrolase; sulfatase
Class: Hydrolases (EC 3.-.-.-) > Acting on ester bonds (EC 3.1.-.-) > Sulfuric ester hydrolases (EC 3.1.6.-)
Comments:
- Sulfatase enzymes are classified as type I, in which the key catalytic residue is 3-oxo-L-alanine, type II, which are non-heme iron-dependent dioxygenases, or type III, whose catalytic domain adopts a metallo-beta-lactamase fold and binds two zinc ions as cofactors.
- Arylsulfatases are type I enzymes, found in both prokaryotes and eukaryotes, with rather similar specificities.
- The key catalytic residue 3-oxo-L-alanine initiates the reaction through a nucleophilic attack on the sulfur atom in the substrate.
- This residue is generated by post-translational modification of a conserved cysteine or serine residue by EC 1.8.3.7, EC 1.1.98.7, or EC 1.8.98.7.
